Organism: Homo sapiens
Location: Secreted; extracellular space; extracellular matrix
General function: Involved in extracellular matrix structural constituent
Specific function: Type I collagen is a member of group I collagen (fibrillar forming collagen)
Domains: COLFI; (PF01410), Collagen; (PF01391)

Associated metabolites:
Calcium

Gene Ontology:
Component: extracellular matrix part; collagen; extracellular region part
Function: structural molecule activity; extracellular matrix structural constituent

References:
PMID 15489334, PMID 9443882, PMID 5529814, PMID 7881420, PMID 2010058, PMID 9101290, PMID 1895312, PMID 2777764, PMID 1874719, PMID 8456808, PMID 8094076, PMID 7520724, PMID 8723681, PMID 10627137, PMID 10408781, PMID 16879195, PMID 16705691, PMID 16786509, PMID 18272325, PMID 18996919, PMID 2824475, PMID 9016532, PMID 3421913, PMID 4011429, PMID 2394758, PMID 1577745, PMID 3403536, PMID 1642148, PMID 4412529, PMID 2839839, PMID 6321602, PMID 6687691, PMID 1339453, PMID 2364107, PMID 6267597, PMID 2897363, PMID 6309769, PMID 6092353, PMID 3680255, PMID 2914942, PMID 2064612, PMID 1990009, PMID 2052622, PMID 1284475, PMID 1385413, PMID 8456807, PMID 8444468, PMID 8401517, PMID 7906591, PMID 7693712, PMID 7959683, PMID 8081394, PMID 8182080, PMID 7891382, PMID 7720740, PMID 7860070, PMID 7749416, PMID 8800927, PMID 8829649, PMID 10987300, PMID 15077201, PMID 16816023

Protein: Collagen alpha-2(I) chain (gene COL1A2, UniProt P08123, HMDBP01758, locus 7q22.1); also called Alpha-2 type I collagen